Pathway: molybdopterin biosynthesis
Organism: Geotalea uraniireducens (strain Rf4) (Geobacter uraniireducens)

Class: Cofactor biosynthesis

Member: Cyclic pyranopterin monophosphate synthase, gene moaC (Gura_3540), UniProt A5G7C7, EC 4.6.1.17
  (8S)-3',8-cyclo-7,8-dihydroguanosine 5'-triphosphate = cyclic pyranopterin phosphate + diphosphate [RHEA:49580]
  Function: Catalyzes the conversion of (8S)-3',8-cyclo-7,8-dihydroguanosine 5'-triphosphate to cyclic pyranopterin monophosphate (cPMP).
  Evidence for the pathway: by sequence model
